Proposed model indicating roles of UmPde1 and UmPde2 in the cAMP signaling pathway
Two Phosphodiesterases from Ustilago Maydis Share Structural and Biochemical Properties with Non-Fungal Phosphodiesterases. Charu Agarwal, et al. Front Microbiol. 2010;1:127. PMC3109409, F1

Proposed model indicating roles of UmPde1 and UmPde2 in the cAMP signaling pathway. A morphogenic switch is regulated by the PKA pathway via several components. Adenylate cyclase (Uac1) is activated by Gα-protein in response to environmental cues and converts ATP into cAMP. The cAMP binds with the regulatory subunit of PKA (Ubc1) causing it to dissociate from the catalytic PKA subunit. The active, derepressed catalytic subunit of PKA (Adr1) then targets downstream transcription factors and other proteins. UmPde1 and UmPde2 function to convert cAMP into AMP. This activity leads to continued repression of PKA activity due to Adr1 repression by Ubc1. Solid lines indicate known components of the pathway. The dashed line indicates a putative feedback regulation of UmPde1 and UmPde2 by phosphorylation through activated PKA. White squares of Ubc1 indicate unbound cAMP binding sites.

Automatic matches of the figure's words to Homo sapiens gene names (unchecked): PRKACG, PRKAR1B, PRKAR2A, PRKAR1A, PRKACB, PRKACA, MFAP1, UBE2K, PRKAR2B
